MOLAS_ROOT_DARK-GROWN_RED-LIGHT_UP
Arabidopsis thaliana, PlantGSEA

Up-regulated expression (>2-fold) of genes involved in Transcriptional Regulation in roots of 7-d-old dark-grown seedlings exposed to 1 h (;12 lmol m_2 s_1) of red light (Table  S2 PubmedID:16908503)

Red light, acting through the phytochromes, controls numerous aspects of plant development. Many of the signal transduction elements downstream of the phytochromes have been identified in the aerial portions of the plant; however, very few elements in red-light signalling have been identified specifically for roots. Gene profiling studies using microarrays and quantitative Real-Time PCR were performed to characterize gene expression changes in roots of Arabidopsis seedlings exposed to 1 h of red light. Several factors acting downstream of phytochromes in red-light signalling in roots were identified. Some of the genes found to be differentially expressed in this study have already been characterized in the red-light-signalling pathway for whole plants. For example, PHYTOCHROME KINASE 1 (PKS1), LONG HYPOCOTYL 5 (HY5), EARLY FLOWERING 4 (ELF4), and GIGANTEA (GI) were all significantly up-regulated in roots of seedlings exposed to 1 h of red light. The up-regulation of SUPPRESSOR OF PHYTOCHROME A RESPONSES 1 (SPA1) and CONSTITUTIVE PHOTOMORPHOGENIC 1-like (COP1-like) genes suggests that the PHYA-mediated pathway was attenuated by red light. In addition, genes involved in lateral root and root hair formation, root plastid development, phenylpropanoid metabolism, and hormone signalling were also regulated by exposure to red light. Interestingly, members of the RPT2/NPH3 (ROOT PHOTOTROPIC 2/NON PHOTOTROPIC HYPOCOTYL 3) family, which have been shown to mediate blue-light-induced phototropism, were also differentially regulated in roots in red light. Therefore, these results suggest that red and blue light pathways interact in roots of seedlings and that many elements involved in red-light-signalling found in the aerial portions of the plant are differentially expressed in roots within 1 h of red light exposure.

Authors: Liming Lai and Xijin Ge
Collection: Literature

Genes (25):
- ABS2 (AP2/B3-like transcriptional factor family protein)
- ARF12 (auxin response factor 12)
- ARF15 (auxin response factor 15)
- ARF20 (auxin response factor 20)
- ARF21 (auxin response factor 21)
- ARF22 (auxin response factor 22)
- AT1G21340 (Dof-type zinc finger DNA-binding family protein)
- AT3G16350 (Homeodomain-like superfamily protein)
- AT4G17910 (transferases, transferring acyl groups)
- AT5G15480 (C2H2-type zinc finger family protein)
- AT5G22990 (C2H2-like zinc finger protein)
- BBX29 (B-box type zinc finger family protein)
- CPC (Homeodomain-like superfamily protein)
- CYP81G1 (cytochrome P450, family 81, subfamily G, polypeptide 1)
- HDG4 (homeodomain GLABROUS 4)
- HDG9 (homeodomain GLABROUS 9)
- HSFA6B (heat shock transcription factor A6B)
- HSFC1 (heat shock transcription factor C1)
- HY5 (Basic-leucine zipper (bZIP) transcription factor family protein)
- MYB49 (myb domain protein 49)
- MYBR1 (myb domain protein r1)
- RAP2.6 (uncharacterized protein)
- RD26 (NAC (No Apical Meristem) domain transcriptional regulator superfamily protein)
- SEP3 (K-box region and MADS-box transcription factor family protein)
- STO (B-box zinc finger family protein)
